A mathematical model (Rattus)

Compartments: compartment_0000001 (size 1) GO:0005623

Rules and equations
- Minfs = GAMMAF(V, thetam, sigmam)
- Pinfs = GAMMAF(V, thetap, sigmap)
- Ainfs = GAMMAF(V, thetaa, sigmaa)
- IA = gA * Ainfs^3 * bbs * (V - VK)
- Iz = gZ * zzs * (V - VK)
- INa = gNa * Minfs^pms * hhs * (V - VNa)
- INaP = gNaP * Pinfs * (V - VNa)
- IKdr = gKdr * nns^pns * (V - VK)
- d(zzs)/dt = (GAMMAF(V, thetaz, sigmaz) - zzs) / tauZs
- d(bbs)/dt = (GAMMAF(V, thetab, sigmab) - bbs) / tauBs
- d(hhs)/dt = phi * (GAMMAF(V, thetah, sigmah) - hhs) / (1 + 7.5 * GAMMAF(V, t_tauh, -6))
- d(V)/dt = ((-gL) * (V - VL) - INa - INaP - IKdr - IA - Iz + Iapp) / Cm
- d(nns)/dt = phi * (GAMMAF(V, thetan, sigman) - nns) / (1 + 5 * GAMMAF(V, t_taun, -15))

Functions
- GAMMAF(VV, theta, sigma) = 1 / (1 + exp((-(VV - theta)) / sigma))

Parameters
Cm = 1; pms = 3; pns = 4; VNa = 55; t_tauh = -40.5; t_taun = -27; thetaa = -50; sigmaa = 20; thetab = -80; sigmab = -6; tauBs = 15; sigmam = 9.5
sigmah = -7; sigman = 10; sigmaz = 5; gNa = 35; gKdr = 6; gL = 0.05; Iapp = 0.661914; gA = 1.4; gNaP = 0.3; gZ = 1; thetaz = -39; tauZs = 75
phi = 10; thetah = -45; thetam = -30; thetan = -35; thetap = -47; sigmap = 3; VK = -90; VL = -70; zzs = 0.00141; bbs = 0.203517; nns = 0.02457; hhs = 0.98786
V (VVs) = -71.8133

This is Golomb2006_SomaticBursting (BioModels BIOMD0000000118).

Organism: Rattus
Publication: PMID 16807352
Annotated as: GO:0019227, GO:0005248, GO:0005249

Model is according to the paper Contribution of Persistent Na+ Current and M-Type K+ Current to Somatic Bursting in CA1 Pyramidal Cell: Combined Experimental. Figure6Da has been reproduced by MathSBML. The original model from ModelDB. http://senselab.med.yale.edu/modeldb/